Crosstalk Between the NLRP3 Inflammasome/ASC Speck and Amyloid Protein Aggregates Drives Disease Progression in Alzheimer’s and Parkinson’s Disease
Crosstalk Between the NLRP3 Inflammasome/ASC Speck and Amyloid Protein Aggregates Drives Disease Progression in Alzheimer’s and Parkinson’s Disease. Jonathan Hulse, et al. Front Mol Neurosci. 2022;15:805169. PMC8850380, F4

Misfolded protein aggregates bind to toll-like or scavenger receptors which triggers the expression of NLRP3 and caspase-1 to prime the cell for inflammasome assembly in a MyD88-NFκB signaling dependent manner. Extracellular misfolded protein aggregates may be internalized by the phagolysosomal pathway but can escape lysosomal degradation and trigger assembly of the NLRP3 inflammasome (step 1). The NLRP3 inflammasome catalyzes the maturation of interleukin-1β and interleukin-18 which can be transported extracellularly or released into the extracellular environment during pyroptosis for inflammatory signaling (step 2). Assembly of the NLRP3 inflammasome may progress to the formation of the ASC speck, a supramolecular complex with enhanced inflammatory signaling capacity, which may then be released into the extracellular environment following pyroptosis or some other non-pyroptic mechanism (step 2). Once in the extracellular space, the ASC speck remains functionally active for inflammatory cytokine maturation, pro-aggregatory modifications of other proteins, and cross-seeding of neuronally derived misfolded protein aggregation (step 3). The ASC speck can also propagate inflammation from one microglial cell to another by inducing a pro- inflammatory phenotype in cells that phagocytose the ASC speck but fail to degrade it (step 4). Together, these activities of the ASC speck implicate its role in the propagation of inflammation and spreading of protein aggregation in a vicious cycle that contributes to the chronic progressive nature of Alzheimer’s disease and Parkinson’s disease (step 5).
